Automatic matches of the figure's words to Homo sapiens gene names (unchecked): HLA-DMA, CTLA4, HLA-DRB1, ZAP70, BRAF, DUSP6, MAPK3, HLA-DMB, HLA-DRA, RPS6KA1, CD244, TYROBP, KLRC2, PTPN6

Caption: A: Networks of pathways unique in the HIV-1 regulated mPBMCs. The networks showing the relationship of genes in the antigen presentation, the T-cell receptor and the ERK/MAPK pathways are shown. B: Relationship networks of genes associated with the NK cell signaling pathway in both HIV-1- and SIV-infected mPBMCs. The networks were built by Ingenuity pathway analysis. Each dot represents a gene, with green indicating down-regulation of the gene, and red indicating up-regulation of the gene. Each line connecting two genes indicates a relationship between the gene products as reported in literature.
Paper: Functional Genomics Analyses of Differential Macaque Peripheral Blood Mononuclear Cell Infections by Human Immunodeficiency Virus-1 and Simian Immunodeficiency Virus. Yu Li, et al. Virology. ;366(1):137-149. PMC2082051, F5
Pathway figure: Networks of pathways unique in the HIV-1 regulated mPBMCs
